Relations of Homo sapiens PCBP2P2 in Comparative Toxicogenomics Database, through Pathway Commons

PCBP2P2 is affected by temozolomide [PMID 31758290].